NUDT11 (Homo sapiens): relations recorded in Comparative Toxicogenomics Database
This database curates links between chemicals and genes. Its gene-to-gene pairs are inferred by rule, often only because both genes are linked to the same chemical, so the cited papers may not show a direct effect.

NUDT11 catalyses a step that follows the step catalysed by NUDT10 [PMID 9822604, 10419486, 10585413, 10777568, 12105228, 12121577].
NUDT11 catalyses a step that precedes the step catalysed by NUDT10 [PMID 9822604, 10419486, 10585413, 10777568, 12105228, 12121577].
NUDT11 changes the state of ALDH1A1 [PMID 10609638, 12121577].
NUDT11 controls consumption of P(1),P(5)-bis(5'-adenosyl) pentaphosphate [PMID 12121577]; P(1),P(6)-bis(5'-adenosyl)hexaphosphate [PMID 12121577]; adenosine 5'-tetraphosphate [PMID 12121577].
NUDT11 controls production of adenosine 5'-(hexahydrogen pentaphosphate) [PMID 12121577]; adenosine 5'-monophosphate [PMID 12121577]; adenosine 5'-tetraphosphate [PMID 12121577].
NUDT11 has its expression controlled by FGF2 [PMID 37664457]; NOG [PMID 27188386]; TGFB1 [PMID 30165855].
NUDT11 has its state changed by AQP7 [PMID 11972053, 32406909]; AQP9 [PMID 11972053, 19341753, 32406909]; AS3MT [PMID 28537708, 32406909]; CTSL [PMID 23968587, 32406909]; GSTO1 [PMID 16930657, 32406909]; PNP [PMID 12928150, 19248796, 32406909]; SLCO1B1 [PMID 16479312, 32406909].
NUDT11 is affected by 17beta-estradiol [PMID 30165855]; 17beta-hydroxy-5alpha-androstan-3-one [PMID 16631469]; 2,2',4,4'-Tetrabromodiphenyl ether [PMID 19095052]; CGP 52608 [PMID 28238834]; N(alpha)-methyl-L-tryptophan [PMID 31054353]; S-(1,2-dichlorovinyl)-L-cysteine [PMID 35811015]; Zinc deficiency [PMID 22171008]; aflatoxin B1 [PMID 27153756]; arsenite(3-) [PMID 32406909]; benzo[a]pyrene [PMID 22316170, 27901495]; calcitriol [PMID 16002434]; cyclosporin A [PMID 27989131]; dorsomorphin [PMID 27188386]; lipopolysaccharide [PMID 35811015]; manganese(II) chloride [PMID 12121577]; sodium arsenite [PMID 25879800]; succimer [PMID 26378955]; sunitinib [PMID 31533062]; tert-butyl hydroperoxide [PMID 15336504]; thapsigargin [PMID 22378314]; trichostatin A [PMID 24935251]; tunicamycin [PMID 22378314]; valproic acid [PMID 23179753, 24383497, 25979313, 26272509, 27188386, 29154799].
NUDT11 is in a complex with G3BP1; RORA.